Candidate Homo sapiens genes, from OCR of the figure and alias matching: HDAC1, OGT, ANCR, MTOR, BNIP3

Caption: Modulating the autophagic machinery in vascular calcification. A high Pi environment promotes vascular smooth muscle cell (VSMC) calcification. This pro-calcific environment increases the activity of the mammalian target of rapamycin (mTOR), as well as O-GlcNAc transferase (OGT). The latter enhances YAP glycosylation. Additionally, epigenetic regulation of mTOR activity is also affected by the high Pi environment. Histone deacetylase 1 (HDAC1) is downregulated, while lysine-specific histone demethylase A1 (LSD1) is upregulated, resulting in enhanced mTOR activity. Both the increase in glycosylated (Glc) YAP and mTOR activity inhibit autophagy, facilitating VSMC calcification. Therefore, direct or AMPK-mediated inhibition of mTOR, through the use of different pharmacological agents, alleviates mTOR-dependent suppression of autophagy and ameliorates VSMC calcification. Saturated fatty acids, which are present in the pro-calcific environment, as seen in patients with chronic kidney disease, inhibit autophagy and are shown to facilitate VSMC calcification. Stimulation of autophagy with various pharmacological agents has been shown to attenuate VSMC calcification. Lastly, BNIP3-mediated mitophagy plays an important role in VSMC calcification, as inhibition of this pathway with lactate, promotes mineralization. AMPK = AMP-activated kinase, mTOR = mammalian target of rapamycin, HDAC1 = Histone deacetylase 1, LSD1 = Lysine-specific histone demethylase A1, OGT = O-GlcNAc transferase, Glc = Glycosylated, YAP = Yes-associated protein, BNIP3 = BCL2 and adenovirus E1B 19-kDa-interacting protein 3, ANCR = anti-differentiation non-coding RNA.
Paper: The Protective Effects of the Autophagic and Lysosomal Machinery in Vascular and Valvular Calcification: A Systematic Review. Cédric H. G. Neutel, et al. Int J Mol Sci. 2020 Dec;21(23):8933. PMC7728070, F3
Pathway figure: Modulating the autophagic machinery in vascular calcification
